1D-myo-inositol 5-phosphate (Homo sapiens): relations recorded in HumanCyc
Pathway Commons derived these pairs by rule from the database's reactions. Any PMIDs belong to those reactions, and may not test the pair.

1D-myo-inositol 5-phosphate is used to produce myo-inositol.